Possible Homo sapiens genes, matched automatically to the figure's text: APC, PIGO, CTNNB1

Caption: Wnt protein binding to seven transmembrane Frizzled receptors leads to the recruitment of Axin to the plasma membrane and phosphorylation of its co-receptor, low-density lipoprotein receptor related protein (LRP) 5/6 by casein kinase-1α (CK1α) and glycogen synthase kinase-3β (GSK3β), leading to activation of Dishevelled (Dvl) and destabilization of a β-catenin destruction complex. The destruction complex consists of Axin, adenomatous polyposis coli (APC), CK1α and GSK3β. Hypophosphorylated β-catenin accumulates in the cytoplasm and is able to translocate to the nucleus, where it interacts with TCF/LEF to displace its co-repressors and recruit either positive or negative transcription co-factors to regulate Wnt target genes. Active β-catenin can also bind to cadherins at the cell membrane to regulate cellular adhesion. In the absence of Wnt binding to frizzled and LRP5/6, cytosolic β-catenin is phosphorylated by the destruction complex and undergoes βTrcp-mediated ubiquitination and proteasomal degradation. Image is slightly modified and reprinted from (), copyright © J Neuroimmune Pharmacology [(2011) 6: 247-259, DOI: 10.1007/s11481-011-9266-7].
Paper: Interplay between Wnt/β-catenin signaling and HIV: Virologic and biologic consequences in the CNS. Lena Al-Harthi. J Neuroimmune Pharmacol. ;7(4):731-739. PMC3518628, F1
Pathway figure: Interplay between Wnt/Beta-catenin signaling and HIV: Virologic and biologic consequences in the CNS
